Reaction: H+ + NADPH + trans-2,cis-(4,7,10,13,16,19)-Docosaheptaenoyl-CoA <-> NADP+ + trans-3,cis-(7,10,13,16,19)-Docosahexenoyl-CoA (SABIO-RK)
MetaNetX Reaction: MNXR132110

Mus musculus: 2,4-dienoyl-CoA reductase (NADPH) (EC 1.3.1.34), Decr2 (Q9WV68). Source: The mouse gene PDCR encodes a peroxisomal delta(2), delta(4)-dienoyl-CoA reductase (PMID 10464321).
  H+ + trans-2,cis-(4,7,10,13,16,19)-Docosaheptaenoyl-CoA + NADPH => NADP+ + trans-3,cis-(7,10,13,16,19)-Docosahexenoyl-CoA; recombinant; pH 7.4, 37 °C; Km(trans-2,cis-(4,7,10,13,16,19)-Docosaheptaenoyl-CoA) 0.000155 M, concentration(NADPH) 0.0001 M, Vmax/Km(trans-2,cis-(4,7,10,13,16,19)-Docosaheptaenoyl-CoA) 0.5333 l g^-1 s^-1, Vmax 8.333e-05 mol s^-1 g^-1